Organism: Escherichia coli O81 (strain ED1a)

Sub-pathway: 2-hydroxy-3-oxobutyl phosphate from D-ribulose 5-phosphate
Step 1 of 1: 3,4-dihydroxy-2-butanone 4-phosphate synthase, gene ribB (ECED1_3715), UniProt B7N0J6, EC 4.1.99.12
  D-ribulose 5-phosphate = (2S)-2-hydroxy-3-oxobutyl phosphate + formate + H(+) [RHEA:18457]
  Cofactors: Mg(2+), Mn(2+)
  Function: Catalyzes the conversion of D-ribulose 5-phosphate to formate and 3,4-dihydroxy-2-butanone 4-phosphate.
  Evidence for the pathway: by sequence model

Sub-pathway: 5-amino-6-(D-ribitylamino)uracil from GTP
Step 1 of 4: GTP cyclohydrolase-2, gene ribA (ECED1_1487), UniProt B7MUB9, EC 3.5.4.25
  GTP + 4 H2O = 2,5-diamino-6-hydroxy-4-(5-phosphoribosylamino)-pyrimidine + formate + 2 phosphate + 3 H(+) [RHEA:23704]
  Cofactors: Zn(2+)
  Evidence for the pathway: by sequence model

Sub-pathway: riboflavin from 2-hydroxy-3-oxobutyl phosphate and 5-amino-6-(D-ribitylamino)uracil
Step 1 of 2: 6,7-dimethyl-8-ribityllumazine synthase, gene ribH (ECED1_0438), UniProt B7MQD0, EC 2.5.1.78
  (2S)-2-hydroxy-3-oxobutyl phosphate + 5-amino-6-(D-ribitylamino)uracil = 6,7-dimethyl-8-(1-D-ribityl)lumazine + phosphate + 2 H2O + H(+) [RHEA:26152]
  Function: Catalyzes the formation of 6,7-dimethyl-8-ribityllumazine by condensation of 5-amino-6-(D-ribitylamino)uracil with 3,4-dihydroxy-2-butanone 4-phosphate. This is the penultimate step in the biosynthesis of riboflavin.
  Evidence for the pathway: by sequence model

Pathway: riboflavin biosynthesis (cofactor biosynthesis) in Escherichia coli O81 (strain ED1a).
